Organism: Campylobacter lari (strain RM2100 / D67 / ATCC BAA-1060)

Sub-pathway: acetyl-CoA from acetate
Step 1 of 2: Acetate kinase, gene ackA (Cla_0640), UniProt B9KFY4, EC 2.7.2.1
  acetate + ATP = acetyl phosphate + ADP [RHEA:11352]
  Cofactors: Mg(2+), Mn(2+)
  Location: Cytoplasm
  Evidence for the pathway: by sequence model

Pathway: acetyl-CoA biosynthesis (metabolic intermediate biosynthesis) in Campylobacter lari (strain RM2100 / D67 / ATCC BAA-1060).
